MIR4667 (Homo sapiens): relations recorded in Comparative Toxicogenomics Database

MIR4667 is affected by doxorubicin [PMID 26842497]; sodium arsenite [PMID 34032870].